Organism: Paraburkholderia phytofirmans (strain DSM 17436 / LMG 22146 / PsJN) (Burkholderia phytofirmans)

Sub-pathway: L-glutamate 5-semialdehyde from L-glutamate
Step 1 of 2: Glutamate 5-kinase, gene proB (Bphyt_3446), UniProt B2SYV1, EC 2.7.2.11
  L-glutamate + ATP = L-glutamyl 5-phosphate + ADP [RHEA:14877]
  Location: Cytoplasm
  Function: Catalyzes the transfer of a phosphate group to glutamate to form L-glutamate 5-phosphate.
  Evidence for the pathway: by sequence model
Step 2 of 2: Gamma-glutamyl phosphate reductase, gene proA (Bphyt_3377), UniProt B2SYN3, EC 1.2.1.41
  L-glutamate 5-semialdehyde + phosphate + NADP(+) = L-glutamyl 5-phosphate + NADPH + H(+) [RHEA:19541]
  Location: Cytoplasm
  Evidence for the pathway: by sequence model

Pathway: L-proline biosynthesis (amino-acid biosynthesis) in Paraburkholderia phytofirmans (strain DSM 17436 / LMG 22146 / PsJN) (Burkholderia phytofirmans).
